malachite green
Homo sapiens, Comparative Toxicogenomics Database, MeSH C005095

Malachite green results in decreased activity of protein:
- KCNA3, KCNH2 (PMID 21362439)
- BCHE (PMID 16036213)

Interactions in context:
- [malachite green results in decreased activity of KCNA3 protein] which results in decreased import of Thallium (PMID 21362439)
- [malachite green results in decreased activity of KCNH2 protein] which results in decreased import of Thallium (PMID 21362439)
- KHNYN gene SNP affects the susceptibility to malachite green (PMID 25622337)
- RNF150 gene SNP affects the susceptibility to malachite green (PMID 25622337)

Effects on cell and tissue processes:
- malachite green results in decreased cell population proliferation, in Cell Line, Tumor (PMID 22446826)
- malachite green results in increased negative regulation of cell population proliferation, in HEK293 Cells (PMID 29555536)
